A compound

Properties:
* Formula: C12H21NO4S2
* Exact mass: 307.0912
* Mol weight: 307.43

Name of this compound: S-Succinyldihydrolipoamide
KEGG compound C01169

Cross-references:
* PubChem: 4396
* ChEBI: 17432
* J-GLOBAL: J2.731.766I
